cyclic AMP-dependent transcription factor ATF-2
KEGG ortholog K04450
Symbol: ATF2, CREBP1

[Pathways]
* MAPK signaling pathway (map04010)
* MAPK signaling pathway - fly (map04013)
* cGMP-PKG signaling pathway (map04022)
* PI3K-Akt signaling pathway (map04151)
* Longevity regulating pathway (map04211)
* Adrenergic signaling in cardiomyocytes (map04261)
* Toll and Imd signaling pathway (map04624)
* TNF signaling pathway (map04668)
* Thermogenesis (map04714)
* Dopaminergic synapse (map04728)
* Insulin secretion (map04911)
* Estrogen signaling pathway (map04915)
* Thyroid hormone synthesis (map04918)
* Glucagon signaling pathway (map04922)
* Aldosterone synthesis and secretion (map04925)
* Relaxin signaling pathway (map04926)
* Cortisol synthesis and secretion (map04927)
* Parathyroid hormone synthesis, secretion and action (map04928)
* Cushing syndrome (map04934)
* Growth hormone synthesis, secretion and action (map04935)
* Prion disease (map05020)
* Cocaine addiction (map05030)
* Amphetamine addiction (map05031)
* Alcoholism (map05034)
* Hepatitis B (map05161)
* Human cytomegalovirus infection (map05163)
* Human T-cell leukemia virus 1 infection (map05166)
* Viral carcinogenesis (map05203)
* Chemical carcinogenesis - receptor activation (map05207)

[Functional classification]
* KEGG Orthology (KO) > Brite Hierarchies > Protein families: genetic information processing > Transcription factors
* Transcription factors > Eukaryotic type > Basic leucine zipper (bZIP) > AP-1(-like) components, CRE-BP/ATF

[Genes in model organisms]
* Homo sapiens (human): ATF2
* Mus musculus (house mouse): Atf2
* Drosophila melanogaster (fruit fly): Atf-2
* Rattus norvegicus (rat): Atf2
* Danio rerio (zebrafish): atf2

[Cross-references]
* GO: 0035497

[References]
* Maekawa T et al. Leucine zipper structure of the protein CRE-BP1 binding to the cyclic AMP response element in brain. EMBO J 8:2023-8 (1989) PMID:2529117
* Kawasaki H et al. ATF-2 has intrinsic histone acetyltransferase activity which is modulated by phosphorylation. Nature 405:195-200 (2000) doi:10.1038/35012097
